Relations of Homo sapiens deoxycholoyl-CoA(4-) in Recon X, through Pathway Commons
The pairs below are inferred automatically from reactions and complexes. Any citations are for those, not for the pair itself.

deoxycholoyl-CoA(4-) is produced from coenzyme A(4-) [PMID 6639941, 10884298, 11980911]; deoxycholate [PMID 6639941]; taurodeoxycholate [PMID 10884298, 11980911].
deoxycholoyl-CoA(4-) is used to produce ATP(4-) [PMID 6639941]; coenzyme A(4-) [PMID 6639941, 10884298, 11980911]; deoxycholate [PMID 6639941]; taurodeoxycholate [PMID 10884298, 11980911].
deoxycholoyl-CoA(4-) reacts with Diphosphate [PMID 6639941]; adenosine 5'-monophosphate [PMID 6639941]; taurine [PMID 10884298, 11980911].